Organism: Homo sapiens
Source: CORUM
Cell line: 293 cell lysates
Purification: coimmunoprecipitation
Reference: PMID 10611234

Subunits (4):
- KAT2A (lysine acetyltransferase 2A): Histone acetyltransferase KAT2A
- MAX (MYC associated transcriptional regulator X): Protein max
- MYC (MYC proto-oncogene, bHLH transcription factor): Myc proto-oncogene protein
- TRRAP (transformation/transcription domain associated protein): Transformation/transcription domain-associated protein

Complex: MYC-MAX-KAT2A-TRRAP complex
Synonyms: c-Myc-MAX-GCN5-TRRAP complex
Functions: histone acetyltransferase activity; chromatin remodeling; DNA-templated transcription
